Organism: Homo sapiens

Receptors in cell-cell communication lists:
1. OSMR (Oncostatin-M-specific receptor subunit beta): listed by Baccin 2019 (via LIANA), CellCall (via LIANA), CellTalkDB, ConnectomeDB2025, EMBRACE (via LIANA), Guide to Pharmacology (via LIANA), HPMR (via LIANA), Kirouac 2010 (via LIANA), LRdb, NicheNet v1, NicheNet v2, OmniPath ligrecextra, Pavlicev 2017, Qiao 2014, Ramilowski 2015, Raredon 2019, connectomeDB2020, iTALK; secreted ligand; literature supported; stimulation; Interleukins; PMID 8999038, 10997905, 16286453, 10854424, 23331499
2. IL6ST (Interleukin-6 receptor subunit beta): listed by Baccin 2019 (via LIANA), CellCall (via LIANA), CellTalkDB, ConnectomeDB2025, EMBRACE (via LIANA), Guide to Pharmacology (via LIANA), HPMR (via LIANA), LRdb, NicheNet v1, NicheNet v2, OmniPath ligrecextra, Pavlicev 2017, Qiao 2014, Ramilowski 2015, Raredon 2019, connectomeDB2020, iTALK; secreted ligand; literature supported; stimulation; Interleukins; PMID 16051226, 10854424, 8999038, 10997905, 33961781, 9143707
3. LIFR (Leukemia inhibitory factor receptor): listed by Baccin 2019 (via LIANA), CellCall (via LIANA), CellTalkDB, ConnectomeDB2025, EMBRACE (via LIANA), Guide to Pharmacology (via LIANA), LRdb, NicheNet v1, NicheNet v2, OmniPath ligrecextra, Pavlicev 2017, Qiao 2014, Ramilowski 2015, Raredon 2019, connectomeDB2020, iTALK; secreted ligand; literature supported; stimulation; Interleukins; PMID 10854424, 1542794, 1536831, 16051226, 10997905, 8999038
4. IL6ST+OSMR: listed by CellChatDB (via LIANA), CellPhoneDB (via LIANA), Cellinker (via LIANA), ICELLNET (via LIANA), LIANA consensus, OmniPath ligrecextra; stimulation; PMID 25054142, 8999038, 9143707, 16051226, 10854424, 10997905
5. IL6ST+LIFR: listed by CellChatDB (via LIANA), CellPhoneDB (via LIANA), Cellinker (via LIANA), LIANA consensus, OmniPath ligrecextra; stimulation; PMID 9143707, 26187859, 16051226, 10854424, 1542794, 1536831
6. LIFR+IL6ST: listed by CellChatDB v2, CellPhoneDB v5, ICELLNET v2; [this ligand] signalling; secreted signaling; KEGG: hsa04060; Signaling by Oncostatin-M precursor; ligand-receptor; Cytokine: type 1; PMID 9143707
7. OSMR+IL6ST: listed by CellChatDB v2, CellPhoneDB v5, ICELLNET v2; [this ligand] signalling; secreted signaling; KEGG: hsa04060; Signaling by Oncostatin-M precursor; ligand-receptor; Cytokine: type 1; PMID 9143707

Ligand: OSM
Protein name: Oncostatin-M